MNXR97002: Cys Gly transport in via symport

Reaction: PMF [side 1] + L-cysteinylglycine [side 1] = PMF [side 2] + L-cysteinylglycine [side 2]
Mass and charge balanced. Transport between compartments.
Compounds:
- PMF (MNXM01; mnx:PMF), H, charge 1, SMILES [H+]
- L-cysteinylglycine (MNXM683; chebi:61694), C5H10N2O3S, charge 0, SMILES [NH3+][C@@H](CS)C(=O)NCC(=O)[O-]

The same reaction in each source database:
- BiGG CYSGLYt2ir (Cys Gly transport in via symport): Cys Gly C5H10N2O3S [cytosol] + H+ [cytosol] = Cys Gly C5H10N2O3S [extracellular] + H+ [extracellular]
- ModelSEED rxn05529 (Cys-Gly transport in via symport; CYSGLYt2ir): H+ [outside] + Cys-Gly [outside] = H+ [inside] + Cys-Gly [inside]
